# Cytosolic 5'-nucleotidase 1A (gene NT5C1A, UniProt Q9BXI3, HMDBP00005, locus 1p34.3-p33); also called Cytosolic 5'-nucleotidase IA, cN-I, cN-IA, cN1A

Organism: Homo sapiens
EC: 3.1.3.5, 3.1.3.89, 3.1.3.99
Location: Cytoplasm
General function: Involved in nucleotide binding
Specific function: Dephosphorylates the 5' and 2'(3')-phosphates of deoxyribonucleotides and has a broad substrate specificity. Helps to regulate adenosine levels in heart during ischemia and hypoxia.
Domains: 5-nucleotidase (PF06189)

## Reactions
A 5'-ribonucleotide + Water = a ribonucleoside + Phosphate (experimental data)
reaction R00183 (experimental data)
reaction R00511 (experimental data)
reaction R00963 (experimental data)
reaction R01126 (experimental data)
reaction R01227 (experimental data)
reaction R01569 (experimental data)
reaction R01664 (experimental data)
reaction R01968 (experimental data)
reaction R02088 (experimental data)
reaction R02323 (experimental data)
reaction R02719 (experimental data)
reaction R03346 (experimental data)

## Associated metabolites
Magnesium; Deoxycytidine; Adenosine monophosphate; Adenosine; Deoxyguanosine; Cytidine; Cytidine monophosphate; Deoxyadenosine; Guanosine; Inosinic acid; Inosine; Nicotinamide ribotide; Thymidine; Uridine 5'-monophosphate; Uridine; Xanthosine; Nicotinamide riboside; Deoxyadenosine monophosphate; 2'-Deoxyguanosine 5'-monophosphate; Nicotinic acid mononucleotide; dCMP; 5-Thymidylic acid; Guanosine monophosphate; Phosphate; Xanthylic acid; Thymidine 3',5'-cyclic monophosphate; Water; Nicotinic acid ribonucleoside

## Pathways
Nicotinate and nicotinamide metabolism (map00760); Purine metabolism (map00230); Pyrimidine metabolism (map00240)

## Gene Ontology
Biological process: adenosine metabolic process; purine nucleobase metabolic process; purine nucleoside monophosphate catabolic process; purine nucleotide catabolic process; pyrimidine nucleobase metabolic process; pyrimidine nucleoside catabolic process
Cellular component: cytosol
Component: cytoplasm; intracellular part; cell part
Function: cation binding; magnesium ion binding; 5'-nucleotidase activity; nucleotidase activity; phosphatase activity; phosphoric ester hydrolase activity; hydrolase activity; catalytic activity; nucleotide binding; binding; hydrolase activity, acting on ester bonds; metal ion binding; ion binding
Molecular function: magnesium ion binding; 5'-nucleotidase activity; nucleotide binding
Process: metabolic process; nitrogen compound metabolic process; cellular nitrogen compound metabolic process; nucleobase, nucleoside, nucleotide and nucleic acid metabolic process; nucleobase, nucleoside and nucleotide metabolic process; nucleoside phosphate metabolic process; nucleotide metabolic process

## References
PMID 15489334, PMID 16710414, PMID 11133996